Organism: Escherichia coli K-12 MG1655
Source: RegulonDB 14.5
Location: 426137-430476, forward strand
Promoter sequences: the transcription start is the capital letter

Genes in order:
1. tgt (b0406): tRNA-guanine transglycosylase
2. yajC (b0407): Sec translocon accessory complex subunit YajC
3. secD (b0408): Sec translocon accessory complex subunit SecD
4. secF (b0409): Sec translocon accessory complex subunit SecF

Transcription units:
- yajC, secD, secF, from promoter yajCp, start -82 from yajC, sequence tactaccagcgtttgatggcgggtttacgcaaggctattgaagagggtaaattagagagcTtcgtaactgatttttaccag. Strong evidence, PMID 7507921, 12754220.
- tgt, yajC, from promoter tgtp, start -82 from tgt, sequence gaagagaaatatcgcttttttagttacggtgatgcgatgtttatcacgtacaatccgcagGcaattaatgagcgcgtcggg; repressed by ppGpp; ends at a mapped terminator. Strong evidence, PMID 7507921, 12754220.

Operon: yajC-secDF
